Organism: Gloeobacter violaceus (strain ATCC 29082 / PCC 7421)

Member: Elongation factor P, gene efp (glr1285), UniProt Q7NL41
  Location: Cytoplasm
  Function: Involved in peptide bond synthesis. Stimulates efficient translation and peptide-bond synthesis on native or reconstituted 70S ribosomes in vitro. Probably functions indirectly by altering the affinity of the ribosome for aminoacyl-tRNA, thus increasing their reactivity as acceptors for peptidyl transferase.
  Evidence for the pathway: by sequence model

Pathway: polypeptide chain elongation (protein biosynthesis) in Gloeobacter violaceus (strain ATCC 29082 / PCC 7421).
